MNXR168254: tRNA (cytidine(56)-2'-O)-methyltransferase

Reaction: 2'-O-methylcytidine(56) in tRNA + S-adenosyl-L-homocysteine = cytidine(56) in tRNA + S-adenosyl-L-methionine
Not balanced or not checked.
Compounds:
- 2'-O-methylcytidine(56) in tRNA (MNXM1090040; rheaG:10308)
- S-adenosyl-L-homocysteine (MNXM1102167; chebi:57856), C14H20N6O5S, charge 0, SMILES NC1=NC=NC2=C1N=CN2[C@@H]1O[C@H](CSCC[C@H]([NH3+])C(=O)[O-])[C@@H](O)[C@H]1O
- cytidine(56) in tRNA (MNXM1090041; rheaG:10309)
- S-adenosyl-L-methionine (MNXM1363767; chebi:59789), C15H23N6O5S, charge 1, SMILES C[S+](CC[C@H]([NH3+])C(=O)[O-])C[C@H]1O[C@@H](N2C=NC3=C2N=CN=C3N)[C@H](O)[C@@H]1O
EC numbers: 2.1.1.206 (tRNA (cytidine(56)-2'-O)-methyltransferase)

The same reaction in each source database:
- Rhea 42968: cytidine(56) in tRNA + S-adenosyl-L-methionine = 2'-O-methylcytidine(56) in tRNA + S-adenosyl-L-homocysteine + H(+)
